(3E,5E,7E,10R,12Z,14E,17R,18S,22S)-22-ethyl-10,18-dihydroxy-17-methyl-1-oxacyclodocosa-3,5,7,12,14-pentaene-2,16-dione (cpd31426) in ModelSEED biochemistry

formula C24H34O5, charge 0, mass 402.53; SMILES CC[C@H]1CCC[C@H](O)[C@@H](C)C(=O)/C=C/C=C\C[C@H](O)C/C=C/C=C/C=C/C(=O)O1; InChIKey JEKALMRMHDPSQK-UFLMJPHWSA-N

Synonyms: 11-dehydro-15-oxo spinosyn macrolactone

MetaCyc CPD-14628

Formed in:
- (3E,5E,7E,10R,12R,13E,17R,18S,22S)-22-ethyl-10,12,18-trihydroxy-17-methyl-1-oxacyclodocosa-3,5,7,13-tetraene-2,16-dione => H2O + (3E,5E,7E,10R,12Z,14E,17R,18S,22S)-22-ethyl-10,18-dihydroxy-17-methyl-1-oxacyclodocosa-3,5,7,12,14-pentaene-2,16-dione (rxn45600)
Consumed in:
- (3E,5E,7E,10R,12Z,14E,17R,18S,22S)-22-ethyl-10,18-dihydroxy-17-methyl-1-oxacyclodocosa-3,5,7,12,14-pentaene-2,16-dione => (2R,3aS,5aS,10S,14S,15R,18aS,18bR)-10-ethyl-2,14-dihydroxy-15-methyl-1H,2H,3H,3aH,5aH,8H,10H,11H,12H,13H,14H,15H,16H,18aH,18bH-indeno[5,4-e]oxacyclopentadecane-8,16-dione (rxn47603)